Pathway: tricarboxylic acid cycle
Organism: Synechococcus sp. (strain CC9605)

Class: Carbohydrate metabolism

Sub-pathway: oxaloacetate from (S)-malate (quinone route)
Step 1 of 1: Probable malate:quinone oxidoreductase, gene mqo (Syncc9605_0797), UniProt Q3ALG7, EC 1.1.5.4
  (S)-malate + a quinone = a quinol + oxaloacetate [RHEA:46012]
  Cofactors: FAD
  Evidence for the pathway: by sequence model
